A drug

Properties:
  Formula: C874H1352N242O264S3. (C2H4O)n
  Type: Peptide
  Sequence: MHPIPDSSPL LQFGGQVRQR YLYTDDAQQT EAHLEIREDG TVGGAADQSP ESLLQLKALK PGVIQILGVK TSRFLCQRPD GALYGSLHFD PEACSFRELL LEDGYNVYFS EAHGLPLHLP GNKSPHRDPA PRGPARFLPL PGLPPAPPEP PGILAPQPPD VGSSDPLSMV GPSQGRSPSY AS (Disulfide bridge: 76-94)

Efficacy:
  Antifibrotic, Fibroblast growth factor replacement

Targets:
  FGF21

The drug described above: Pegbelfermin (USAN)
KEGG drug D11512

Classification:
  Target-based classification of drugs > Signaling molecules and receptors > Cytokines > Growth factors (RTK-binding) > FGF21

Comment:
  Treatment of liver fibrosis; NASH (non-alcoholic steatohepatitis)

Cross-references:
  CAS: 2089039-22-3
  PubChem: 384585488
